Pathway figure: Induction of type I interferons and signalling leading to the innate immune response during SARS-CoV-2 infection and drug pair action site
Paper: Chemical composition and pharmacological mechanism of ephedra-glycyrrhiza drug pair against coronavirus disease 2019 (COVID-19). Xiaoling Li, et al. Aging (Albany NY). 2021 Feb 28;13(4):4811-4830. PMC7950231, Figure 5
Text mining of the figure suggests these Homo sapiens genes: IFNAR1, TLR7, TREML4, IFNAR2, MYD88, JAK1, TYK2, TRAF3, TRAF6, TK2, STAT1, STAT2, TBK1, MAP3K7, IKBKE, IRF9, IKBKG, CHUK, IKBKB, IRF3, NFKBIA, OAS1, OAS2, NFKB1, OAS3

Caption: The induction of type I interferons and signalling leading to the innate immune response during SARS-CoV-2 infection and drug pair action site. The route consists of two parts. The pink boxes represent virus proteins and the blue boxes represent the targets of type I interference induction and signalling during SARS-CoV-2 infection. Green boxes represent part of the pathway of type I interferon-mediated innate immunity. Yellow boxes represent intersection targets between EG and novel coronavirus pneumonia. Different forms of lines represent interactions between targets.
